rno-miR-291a-5p
Rattus norvegicus, miRTarBase

Content: experimentally tested microRNA to target interactions; genes are those of the organism named

Repressed targets with strong evidence (1):
- Prkaa2 (protein kinase AMP-activated catalytic subunit alpha 2): Luciferase reporter assay, Western blotting, qRT-PCR (site UUUUUUACUAGACACCUUUGAU); PMID 36348421
